Exchange and demand reactions in Nitrosomonas europaea
Subsystem of Canto-Encalada2022-FBA of simultaneous degradation of ammonia and pollutants (BioModels BIOMD0000001061), a genome-scale metabolic model of Nitrosomonas europaea. It holds 113 reactions.

Boundary reactions, extracellular space, both ways: Bicarbonate; O2; Calcium; Chloride; Co2+; Copper; Fe2+; H+; H2O; Potassium; Magnesium; Manganese; Molybdate; Sodium; Ammonium; Phosphate; Sulfate; Zinc; Benzaldehyde; 4-Chlorophenol; 2-Naphtol; 1-Naphtol.
Boundary reactions, cytosol, leaves the system: Succinate; S-Adenosyl-4-methylthio-2-oxobutanoate; 5'-Deoxyadenosine; P-Cresol.
Boundary reactions, extracellular space, leaves the system: Acetate; D-Alanine; D-Alanyl-D-alanine; Allantoin; L-Arabinose; L-Arginine; L-Asparagine; L-Aspartate; R R 2 3 Butanediol; Biotin; Butanol; Butyrate (n-C4:0); L-Citrulline; Carbon monoxide; CO2; Cytosine; L-Cysteine; Ethanol; Folate; Formate; D-Fructose; D-Galactose; D-Galactonate; D-Galacturonate; D-Glucose; D-Gluconate; D-Glucuronate; L-Glutamine; L-Glutamate; Glycine; Glycine betaine; Glycerol; Hydrogen; L-Histidine; L-Isoleucine; D-Lactate; L-Lactate; L-Leucine; L-Lysine; Maltose; Maltohexaose; Maltotriose; D-Mannose; L-Methionine; Two linked disacharide tetrapeptide and tripeptide murein units (uncrosslinked, middle of chain); Two linked disacharide tetrapeptide murein units (uncrosslinked, middle of chain); Two disacharide linked murein units, tetrapeptide corsslinked tetrapeptide (A2pm->D-ala) (middle of chain); Three disacharide linked murein units (tetrapeptide crosslinked tetrapeptide (A2pm->D-ala) & tetrapeptide corsslinked tetrapeptide (A2pm->D-ala)) (middle of chain); Two linked disacharide pentapeptide and tripeptide murein units (uncrosslinked, middle of chain); Two linked disacharide pentapeptide and tetrapeptide murein units (uncrosslinked, middle of chain); Two linked disacharide pentapeptide murein units (uncrosslinked, middle of chain); Three linked disacharide pentapeptide murein units (uncrosslinked, middle of chain); Two disacharide linked murein units, pentapeptide corsslinked tripeptide (A2pm->A2pm) (middle of chain); Two disacharide linked murein units, pentapeptide crosslinked tetrapeptide (A2pm->D-ala) (middle of chain); Three disacharide linked murein units (pentapeptide crosslinked tetrapeptide (A2pm->D-ala) tetrapeptide corsslinked tetrapeptide (A2pm->D-ala)) (middle of chain); Nitrite; Nitrate; L-Proline; Putrescine; Pyridoxine; Pyruvate; D-Ribose; Riboflavin; L-Rhamnose; D-Serine; L-Serine; Spermidine; Taurine; Thiamin; L-Tryptophan; Undecaprenyl-diphospho-N-acetylmuramoyl-(N-acetylglucosamine)-L-ala-D-glu-meso-2,6-diaminopimeloyl-D-ala-D-ala; Undecaprenyl diphosphate; Undecaprenyl phosphate; Uracil; L-Valine; Xanthine; D-Xylose; Methanol; Methane; Benzene; Phenol; Hydroquinone; Toluene; Chlorobenzene; Naphthalene; Nitric oxide; Nitrous oxide.